Reaction: ATP + Coenzyme A + Hexanoate <-> Diphosphate + AMP + Hexanoyl-CoA (SABIO-RK)

Arabidopsis thaliana: Acid--thiol ligases (EC 6.2.1), 4CLL9 (Q84P23). Source: Jasmonates meet fatty acids: functional analysis of a new acyl-coenzyme A synthetase family from Arabidopsis thaliana (PMID 18267944).
  ATP + Coenzyme A + Hexanoate => Hexanoyl-CoA + Diphosphate + AMP; rate law Michaelis-Menten; recombinant; pH 7.5; concentration(ATP) 0.005 M, concentration(Hexanoate) 4e-06 to 0.0016 M, kcat 2.79 ± 0.25 s^-1, concentration(Coenzyme A) 0.0005 M, concentration(unknown compound) 0.002 to 0.008 mg/ml, kcat/Km(Hexanoate) 400 M^-1 s^-1, Km(Hexanoate) 0.006302 ± 0.001548 M
Arabidopsis thaliana: Acid--thiol ligases (EC 6.2.1), 4CLL7 (Q9M0X9). Source: Jasmonates meet fatty acids: functional analysis of a new acyl-coenzyme A synthetase family from Arabidopsis thaliana (PMID 18267944).
  ATP + Hexanoate + Coenzyme A => Hexanoyl-CoA + Diphosphate + AMP; rate law Michaelis-Menten; recombinant; pH 7.5; concentration(unknown compound) 0.002 to 0.008 mg/ml, concentration(Hexanoate) 4e-06 to 0.0016 M, Km(Hexanoate) 7.5e-05 ± 1.8e-05 M, kcat/Km(Hexanoate) 1.67e+04 M^-1 s^-1, concentration(ATP) 0.005 M, concentration(Coenzyme A) 0.0005 M, kcat 1.26 ± 0.09 s^-1
Arabidopsis thaliana: long-chain-fatty-acid---CoA ligase (EC 6.2.1.3), 4CLL9 (Q84P23). Source: A new type of peroxisomal acyl-coenzyme A synthetase from Arabidopsis thaliana has the catalytic capacity to activate biosynthetic precursors of jasmonic acid (PMID 15677481).
  Coenzyme A + Hexanoate + ATP => Hexanoyl-CoA + Diphosphate + AMP; tissue leaf; rate law Michaelis-Menten; recombinant; pH 7.5; concentration(Hexanoate) 4e-06 to 0.0016 M, kcat 2.79 ± 0.25 s^-1, concentration(Coenzyme A) 0.0005 M, kcat/Km(Hexanoate) 440 M^-1 s^-1, concentration(unknown compound) 0.002 to 0.008 mg/ml, concentration(ATP) 0.005 M, Km(Hexanoate) 0.006302 ± 0.001548 M
Arabidopsis thaliana: long-chain-fatty-acid---CoA ligase (EC 6.2.1.3), 4CLL7 (Q9M0X9). Source: A new type of peroxisomal acyl-coenzyme A synthetase from Arabidopsis thaliana has the catalytic capacity to activate biosynthetic precursors of jasmonic acid (PMID 15677481).
  Hexanoate + ATP + Coenzyme A => Diphosphate + Hexanoyl-CoA + AMP; tissue leaf; rate law Michaelis-Menten; recombinant; pH 7.5; concentration(ATP) 0.005 M, concentration(unknown compound) 0.002 to 0.008 mg/ml, kcat/Km(Hexanoate) 1.674e+04 M^-1 s^-1, Km(Hexanoate) 7.5e-05 ± 1.8e-05 M, kcat 1.26 ± 0.09 s^-1, concentration(Coenzyme A) 0.0005 M, concentration(Hexanoate) 4e-06 to 0.0016 M
Homo sapiens: butyrate---CoA ligase (EC 6.2.1.2). Source: Characterization of the CoA ligases of human liver mitochondria catalyzing the activation of short- and medium-chain fatty acids and xenobiotic carboxylic acids (PMID 10434065).
  Hexanoate + Coenzyme A + ATP => AMP + Diphosphate + Hexanoyl-CoA; tissue liver; pH 8, 30 °C; Vmax 1.967e-06 ± 4.167e-07 mol s^-1 g^-1, Km(Hexanoate) 3.4e-05 ± 4e-06 M, Vmax/Km(Hexanoate) 0.05783 l g^-1 s^-1, concentration(ATP) 0.003 M, concentration(Coenzyme A) 0.00025 M
Homo sapiens: butyrate---CoA ligase (EC 6.2.1.2), ACSM2B (Q68CK6). Source: Characterization of the CoA ligases of human liver mitochondria catalyzing the activation of short- and medium-chain fatty acids and xenobiotic carboxylic acids (PMID 10434065).
  Hexanoate + Coenzyme A + ATP => AMP + Diphosphate + Hexanoyl-CoA; tissue liver; pH 8, 30 °C; Vmax/Km(Hexanoate) 0.01983 l g^-1 s^-1, concentration(ATP) 0.003 M, concentration(Coenzyme A) 0.00025 M, Vmax 1.467e-06 ± 6.667e-08 mol s^-1 g^-1, Km(Hexanoate) 7.4e-05 ± 8e-06 M
Methanothermobacter thermautotrophicus: acetate---CoA ligase (EC 6.2.1.1). Source: Characterization of the Acyl Substrate Binding Pocket of Acetyl-CoA Synthetase (PMID 16981708).
  ATP + Coenzyme A + Hexanoate => AMP + Diphosphate + Hexanoyl-CoA
  values for mutant Trp416Gly, pH 7.5, 65.0 °C: Km(Hexanoate) 0.0061 M, kcat(Hexanoate) 5.9 s^-1, kcat/Km(Hexanoate) 960 M^-1 s^-1